A compound

Properties
Formula: C40H47NO12
Exact mass: 733.3098
Mol weight: 733.80

Reactions
Baccatin III + beta-Phenylalanoyl-CoA <=> this compound + CoA (R08172, EC 2.3.1.320, 2.3.2.-)
this compound + [Reduced NADPH---hemoprotein reductase] + Oxygen <=> 3'-N-Debenzoyltaxol + [Oxidized NADPH---hemoprotein reductase] + H2O (R08173, EC 1.14.14.193, 1.14.-.-)

Pathways
Diterpenoid biosynthesis (map00904)
Metabolic pathways (map01100)
Biosynthesis of secondary metabolites (map01110)

Classification
Phytochemical compounds > Terpenoids > Diterpenoids (C20) > Taxanes

The compound described above: 3'-N-Debenzoyl-2'-deoxytaxol
KEGG compound C16523
Also called: beta-Phenylalanoyl baccatin III; 13-O-beta-Phenylalanoylbaccatin III

Cross-references
PubChem: 51090852
NIKKAJI: J2.803.547K
